Relations of Homo sapiens HMGCS1 in PathBank, through Pathway Commons
These relations were computed from reaction records, so a cited paper may support only one of the underlying steps.

HMGCS1 catalyses a step that follows the step catalysed by ACAT2 [PMID 1358203, 7911016, 7913309, 9380443, 15733928]; ACLY [PMID 1358203, 1371749, 2295639, 7913309, 22102020, 22718913 and 5 more]; ACSS1 [PMID 7913309]; ACSS2 [PMID 1358203, 7913309, 10843999, 12623130]; DLAT.
HMGCS1 catalyses a step that precedes the step catalysed by ACAT2 [PMID 1358203, 7913309, 15733928]; ACSL1 [PMID 1358203, 1531127, 7913309, 10548543, 15292367, 17379924 and 1 more]; ACSS1 [PMID 7913309]; ACSS2 [PMID 1358203, 7913309, 10843999, 12623130]; DLAT; SLC27A2 [PMID 1358203, 7913309, 10198260, 10479480, 10749848, 11591435 and 7 more].